Organism: Burkholderia cepacia AMMD
Source: RegPrecise 3
Regulator type: Transcription factor
Regulation mode: repressor
Size: 7 genes in 2 operons
Method: comparative genomics reconstruction; positions are relative to the first gene's start codon

Regulated operons:
- kguE-kguK-kguT-kguD. Site: AAATGGAACCGGTTCCATTC at -39 (score 7.1). Genes: kguE (Bamb_1655): Predicted epimerase/isomerase; kguK (Bamb_1654): 2-ketogluconate kinase (EC 2.7.1.13); kguT (Bamb_1653): 2-ketogluconate transporter; kguD (Bamb_1652): 2-ketogluconate 6-phosphate reductase (EC 1.1.1.43).
- gadC-gadB-gadA. Site: CAATGGAACCGGTTCTATCT at -310 (score 5.8). Genes: gadC (Bamb_3645): Gluconate 2-dehydrogenase (EC 1.1.99.3), membrane-bound, gamma subunit; gadB (Bamb_3646): Gluconate 2-dehydrogenase (EC 1.1.99.3), membrane-bound flavoprotein subunit; gadA (Bamb_3647): Gluconate 2-dehydrogenase (EC 1.1.99.3), membrane-bound, cytochrome c subunit.

Regulon: PtxS regulon
Biological process: 2-ketogluconate utilization
Effector: 2-keto-D-gluconate
Regulator family: LacI
Regulator locus tag: Bamb_1651
Regulog: PtxS - Burkholderia
